Reaction: CDP-choline + G13199 <=> CMP + G13200
KEGG reaction R12821

Equation
CDP-choline + G13199 <=> CMP + G13200

Compounds
  CMP (C00055, C9H14N3O8P)
  CDP-choline (C00307, C14H26N4O11P2)

Pathways
  Teichoic acid biosynthesis (map00552)

Enzymes
  (EC 2.7.8.-)

Orthologs
  lipopolysaccharide cholinephosphotransferase (licD, K07271)
